MNXR202839: reaction in the MetaNetX namespace

Reaction: an N-acyl-sphingoid base + H2O = a sphingoid base + a fatty acid
Not balanced or not checked.

The same reaction in each source database:
- Rhea 78455: an N-acyl-sphingoid base + H2O = a sphingoid base + a fatty acid
